MYC (MYC proto-oncogene, bHLH transcription factor) (part 4 of 5)
Homo sapiens, CollecTRI2

Regulator class: DNA-binding transcription factor
Content: signed links from curated resources and from text mining of abstracts (ExTRI2); counts in brackets are statements of an increase or a decrease

Repressed targets, continued:
- ITGA7: SIGNOR (0 up, 3 down); PMID 14525975
- MIR223: ExTRI2; PMID 33111613
- ADM: ExTRI2, GEREDB, NTNU Curated (4 up, 4 down); PMID 15192039, 9973255
- MXD1: ExTRI2 (0 up, 8 down); PMID 18838534, 19766114, 21933022, 18268325, 10744730, 9224632, 11490301, 14576045 and 2 more
- MEF2C: ExTRI2; PMID 20221419
- GPC3: ExTRI2, NTNU Curated (6 up, 3 down); PMID 22706665, 31824173, 36433941
- ACHE: ExTRI2, TFactS; PMID 31269106
- FBXO8 (F-box protein 8): ExTRI2; PMID 20848231
- CEBPD: ExTRI2, GEREDB, NTNU Curated (2 up, 8 down); PMID 17471507, 20426839, 21143913, 32040550, 36776299, 10623469
- TMEFF2 (transmembrane protein with EGF like and two follistatin like domains 2): ExTRI2, GEREDB (0 up, 6 down); PMID 12729735, 24919179
- PIK3CA: ExTRI2 (1 up, 1 down); PMID 18722373
- FBLN1: ExTRI2; PMID 29254206
- ITGB1: ExTRI2, HTRI, TFactS, GEREDB, NTNU Curated, DoRothEA_A (1 up, 1 down); PMID 12695333, 11381265, 16878156, 33763420, 16391002
- FN1 (fibronectin 1): ExTRI2, TFactS, NTNU Curated (1 up, 5 down); PMID 14519204, 10421838, 36659540, 30622118, 33140851, 10737792
- RNF4: ExTRI2; PMID 25895136
- HLA-B: ExTRI2, TRRUST, SIGNOR, GEREDB, NTNU Curated (1 up, 14 down); PMID 8206526, 8530149, 1396976, 9839551, 1912519, 33964277
- PSMD10: ExTRI2; PMID 30503555
- GM2A: TFactS; PMID 11085504
- HDAC3: ExTRI2, HTRI, DoRothEA_A; PMID 12695333, 22002311
- HLA-C: ExTRI2, TRRUST, SIGNOR (1 up, 4 down); PMID 8206526, 16899113
- PEX19 (peroxisomal biogenesis factor 19): TFactS; PMID 11085504
- NFYC: ExTRI2; PMID 11282029
- IGFBP4: ExTRI2 (0 up, 2 down); PMID 36072894
- TYR: ExTRI2; PMID 22555175
- TGFBR2: ExTRI2 (0 up, 3 down); PMID 26356817, 32382652, 7608141
- MLIP: ExTRI2 (0 up, 2 down); PMID 22371483, 21769863
- ERF: ExTRI2; PMID 20978205
- MIR326: ExTRI2; PMID 31298047
- ACSM3: ExTRI2; PMID 28390038
- GATA4: ExTRI2, TRRUST (4 up, 1 down); PMID 23239811
- EP400: ExTRI2; PMID 25970242
- IL2: ExTRI2, HTRI, DoRothEA_A; PMID 12695333, 8856792
- TIMP2: ExTRI2 (0 up, 3 down); PMID 21832167, 19786833
- ZFP36: ExTRI2, HTRI (0 up, 3 down); PMID 12695333, 22863009, 26956973
- ACTG2: ExTRI2; PMID 8118960
- CDK18: ExTRI2; PMID 31266951
- PAK1: ExTRI2; PMID 20453885
- PERP: ExTRI2; PMID 15856024
- KBTBD11: ExTRI2; PMID 29267898
- DEFB1: ExTRI2, GEREDB (3 up, 3 down); PMID 18433872, 30575780, 16263169, 17868871
- S100A7 (S100 calcium binding protein A7): NTNU Curated (0 up, 2 down); PMID 16288014
- DSG3: ExTRI2 (0 up, 3 down); PMID 12485423
- MYC: HTRI, TFactS, NTNU Curated (0 up, 3 down); PMID 12747840, 16596619, 11085504, 14519204, 14716294, 8352803
- ZBTB10 (zinc finger and BTB domain containing 10): ExTRI2 (0 up, 2 down); PMID 28673967, 26162688
- PHF12: ExTRI2; PMID 33426808
- PIGR: ExTRI2, NTNU Curated (3 up, 1 down); PMID 14644095
- NDRG1: ExTRI2, TRRUST, GEREDB, NTNU Curated, DoRothEA_A (3 up, 22 down); PMID 11936845, 21976667, 18455888, 10381566, 12962147, 23999030, 22906261, 29118118 and 5 more
- BRD7: ExTRI2, HTRI, TRRUST, GEREDB, DoRothEA_A (2 up, 5 down); PMID 19111069, 29559001
- ITGA6: ExTRI2, HTRI, TFactS, GEREDB, DoRothEA_A (1 up, 1 down); PMID 12695333, 11318876, 29401653
- KDM5B: ExTRI2 (1 up, 1 down); PMID 28566884, 24481781, 31815040
- PLAC8: ExTRI2 (0 up, 4 down); PMID 16170375, 16611984
- SLC11A1: ExTRI2, GEREDB (0 up, 2 down); PMID 12196193, 12110671, 15506972
- BTG1: ExTRI2; PMID 25117713, 31324015
- TSC2 (TSC complex subunit 2): ExTRI2, HTRI, NTNU Curated, DoRothEA_A (0 up, 3 down); PMID 12695333, 18056446, 11526483, 9361010
- MLANA: ExTRI2; PMID 26387540
- PRKAA1: ExTRI2; PMID 26771234
- DUSP6 (dual specificity phosphatase 6): ExTRI2; PMID 21698133
- PRDM1: ExTRI2 (0 up, 2 down); PMID 24518206, 21921041, 12933588
- HES1 (hes family bHLH transcription factor 1): ExTRI2, TFactS, GEREDB, DoRothEA_A (2 up, 1 down); PMID 20388374, 9634594
- CDH1: ExTRI2, GEREDB, NTNU Curated (13 up, 20 down); PMID 19176757, 23364919, 34906136, 31324362, 20144848, 23232513, 10523846, 17146437 and 10 more
- EGR1 (early growth response 1): ExTRI2 (1 up, 1 down); PMID 21187408, 27988300, 30662872, 23277542
- KLF7: ExTRI2, TFactS (1 up, 1 down); PMID 11085504, 26427040
- MIR200C: ExTRI2 (1 up, 1 down); PMID 32179097, 28029649
- SYCP1 (synaptonemal complex protein 1): ExTRI2; PMID 27751849
- ZBTB17: ExTRI2 (2 up, 3 down); PMID 15794748, 17947461, 19001505, 12565816, 26766587
- FOXO3: ExTRI2 (0 up, 2 down); PMID 24518206, 35293663, 31221783, 27058618
- FTHL18P: TRRUST; PMID 16466700
- HLA-E (major histocompatibility complex, class I, E): TRRUST, SIGNOR (1 up, 3 down); PMID 8206526
- MT3: ExTRI2, TFactS; PMID 16703398
- PDGFRB: ExTRI2, NTNU Curated; PMID 15226411
- FBXO31: ExTRI2 (0 up, 3 down); PMID 34706096
- JAK2: ExTRI2 (1 up, 5 down); PMID 37074069, 21400515
- FBP1: ExTRI2 (0 up, 2 down); PMID 34363022
- DLEU1 (deleted in lymphocytic leukemia 1): HTRI, TFactS, DoRothEA_A (0 up, 2 down); PMID 12747840, 12808131
- STAT2: ExTRI2 (1 up, 1 down); PMID 32200350, 32503978
- MIR26A2: ExTRI2; PMID 29653269
- KDM8: ExTRI2; PMID 35176452
- NKX3-1: ExTRI2 (0 up, 2 down); PMID 20195545
- NAP1L1: ExTRI2, HTRI, TFactS, DoRothEA_A (2 up, 1 down); PMID 12747840, 32850460
- BUD31: ExTRI2; PMID 26331541
- GAS1: ExTRI2, GEREDB (0 up, 7 down); PMID 9371770, 12565816
- SPRY2: ExTRI2 (0 up, 2 down); PMID 23649631
- OVOL1: ExTRI2; PMID 18268325
- MIRLET7D: ExTRI2 (1 up, 7 down); PMID 21903590, 27409345, 34298978
- ANGPTL4: ExTRI2 (3 up, 1 down); PMID 23617883, 24039874
- PPARD: ExTRI2 (1 up, 2 down); PMID 32315286, 31623618
- JUNB: ExTRI2, HTRI, TRRUST, TFactS, DoRothEA_A (0 up, 3 down); PMID 12695333, 18414489, 18838534
- CEBPA: ExTRI2, HTRI, TRRUST, TFactS, GEREDB, NTNU Curated, DoRothEA_A (4 up, 19 down); PMID 12695333, 19259613, 15867211, 20097210, 7556187, 8076602, 32040550, 1566086 and 7 more
- MIR26B: ExTRI2 (1 up, 6 down); PMID 24735615, 29977916, 28476684, 21941025, 25691459
- NFE2: ExTRI2, TRRUST (0 up, 2 down); PMID 18838534
- ZBTB34: ExTRI2; PMID 26162688
- CDKN1C: ExTRI2 (0 up, 2 down); PMID 32292506, 9468463
- MAD2L1: ExTRI2, GEREDB (4 up, 2 down); PMID 17297307, 19421315, 35305591
- PAM: TFactS; PMID 11085504
- ZNF148: ExTRI2; PMID 36207293
- MAS1L: ExTRI2; PMID 28813513, 33426808
- HNRNPH1: ExTRI2, TFactS (1 up, 1 down); PMID 11085504, 35133629
- PPARGC1A: ExTRI2 (1 up, 6 down); PMID 32315286, 7992246, 20364083, 28148912, 36933392, 38012687, 27308630
- GPM6A: ExTRI2; PMID 33426808
- NDUFB11: ExTRI2; PMID 36533424
- TNFSF15: ExTRI2; PMID 24039874
- CDKN2C: ExTRI2; PMID 32292506
- BCL2A1: ExTRI2; PMID 27694901, 29339775, 29854869
- ELK1: ExTRI2, HTRI, DoRothEA_A; PMID 12695333, 12014653
- IMPACT: TFactS; PMID 11085504
- MIR1225 (microRNA 1225): ExTRI2; PMID 36033372
- MIR200B: ExTRI2 (0 up, 3 down); PMID 30324719
- GTF2H2: HTRI, TFactS, DoRothEA_A (0 up, 2 down); PMID 12747840
- CXCL10: ExTRI2; PMID 35561311
- CDH3: ExTRI2, TRRUST; PMID 19882246
- MEIS1: ExTRI2, HTRI, DoRothEA_A (0 up, 4 down); PMID 12747840, 32681068
- HBB: ExTRI2, HTRI, GEREDB, NTNU Curated (0 up, 2 down); PMID 12695333, 1904416, 8668167, 10441477, 9111340
- AFP: ExTRI2 (2 up, 2 down); PMID 11861398, 36433941, 15475948, 28964793
- GCG: ExTRI2 (0 up, 2 down); PMID 34211180
- DDIT3: ExTRI2, HTRI, NTNU Curated (2 up, 15 down); PMID 15021909, 18483244, 23612979, 9811446, 32201213, 8895511, 24279877, 12014653 and 1 more
- TRIM26: ExTRI2; PMID 29203640
- FTO: ExTRI2 (3 up, 2 down); PMID 38082402, 34997181, 33283713, 32522250
- NEURL1 (neuralized E3 ubiquitin protein ligase 1): ExTRI2 (0 up, 2 down); PMID 7906953
- TPM1: TFactS; PMID 14519204, 11085504
- BCL2L1: ExTRI2, GEREDB, NTNU Curated (6 up, 14 down); PMID 14517295, 17331788, 18802399, 16316993, 30359947, 22456335, 26915294, 11438662 and 12 more
- MIR27B: ExTRI2; PMID 32104496
- TFEB (transcription factor EB): ExTRI2 (0 up, 3 down); PMID 34661153, 35149590, 33860275
- TET2: ExTRI2 (1 up, 2 down); PMID 31266538, 34997181
- ATG5: ExTRI2; PMID 26771234
- TGM2: ExTRI2; PMID 20007697
- FLG (filaggrin): ExTRI2; PMID 10490820
- MYOG: ExTRI2 (0 up, 2 down); PMID 21664352, 12101422, 7970710, 2537150
- MGMT: ExTRI2, NTNU Curated (1 up, 2 down); PMID 23715499, 28720507
- ABCC4: ExTRI2, TFactS; PMID 23267433, 25461681, 32277480
- SNCA: ExTRI2 (0 up, 2 down); PMID 36497031, 37704058
- CCL5: ExTRI2 (1 up, 3 down); PMID 36513250, 17159920, 35561311, 38065069
- MIR122: ExTRI2, NTNU Curated (1 up, 6 down); PMID 24038073, 26933995
- RARB: ExTRI2, HTRI, TFactS, DoRothEA_A (1 up, 3 down); PMID 12695333, 11085504, 19623543, 35406744
- NCOR2: ExTRI2; PMID 34864816
- GATA6: ExTRI2 (0 up, 3 down); PMID 20804970, 21293186, 25127677
- TFR2: ExTRI2; PMID 19019709
- MAPK1: ExTRI2, TRRUST (2 up, 3 down); PMID 21933022, 29472703, 25940283, 9484773, 23592794, 20144848, 31790145
- NOS2: ExTRI2 (1 up, 1 down); PMID 21486462, 18474440, 17660954
- ZBTB11: ExTRI2; PMID 33758355
- CDKN2B: ExTRI2, TFactS, SIGNOR, NTNU Curated, DoRothEA_A (3 up, 31 down); PMID 14519204, 12835716, 12565816, 11283613, 35288064, 30909496, 11283614, 17146439 and 18 more
- UGT1A1: ExTRI2; PMID 11009078
- HMGCS2: ExTRI2 (0 up, 4 down); PMID 16940161, 34274945
- CD40LG (CD40 ligand): ExTRI2 (1 up, 1 down); PMID 12393479, 35292660
- DLEU2: ExTRI2, HTRI, TFactS (0 up, 4 down); PMID 12747840, 12808131, 31289611, 22002311, 19591824
- LYAR: ExTRI2; PMID 28934009
- BASP1: ExTRI2 (0 up, 2 down); PMID 19297618
- PPARA: ExTRI2; PMID 28205547
- TXNIP: ExTRI2 (2 up, 18 down); PMID 31344482, 29996811, 33106166, 35925524, 26983463, 25870263, 30042414, 26469830 and 7 more
- GNMT: ExTRI2 (0 up, 4 down); PMID 30760754, 28412251, 34132534
- SFRP1: ExTRI2, TRRUST, SIGNOR (0 up, 10 down); PMID 20697356, 17485441, 28490334, 17726380
- SMAD4: ExTRI2 (0 up, 2 down); PMID 16167342
- NT5E: ExTRI2 (0 up, 2 down); PMID 12715899
- MXI1: ExTRI2 (1 up, 7 down); PMID 32680921, 16319523, 15382088, 19018165, 18087215, 10497252, 16885739, 15467743 and 2 more
- IFI27: ExTRI2 (0 up, 4 down); PMID 20566697, 37817968, 33116584, 21862873
- CYFIP2: ExTRI2; PMID 15856024
- AXL: ExTRI2 (1 up, 1 down); PMID 36681369, 26096933
- RRM2B: ExTRI2 (1 up, 1 down); PMID 15856024, 33868369
- CSF1: ExTRI2; PMID 37279073
- MIR23A: ExTRI2, GEREDB (1 up, 7 down); PMID 19219026, 20086171, 23236401, 19806017, 19861459, 29377281, 23649631
- CCNA1: ExTRI2 (1 up, 1 down); PMID 30029875, 35606330, 31812951, 34268253
- TCIRG1: ExTRI2, HTRI, TFactS, DoRothEA_A; PMID 12695333, 16878156
- LAPTM5: ExTRI2 (0 up, 3 down); PMID 37713124
- ITGA5 (integrin subunit alpha 5): ExTRI2; PMID 29632636
- CEBPE: GEREDB; PMID 11493431
- PHLPP2: ExTRI2 (1 up, 1 down); PMID 25829425
- HBP1: ExTRI2, HTRI, TFactS, DoRothEA_A; PMID 12747840, 25117713
- DUSP1: ExTRI2, TFactS, DoRothEA_A (0 up, 3 down); PMID 14519204, 29753759
- SLC9A1: ExTRI2 (0 up, 3 down); PMID 35915613
- MIR34A: ExTRI2 (3 up, 5 down); PMID 36672841, 24727092, 37898661, 32765691, 28870206, 21297663, 30071534, 21460242 and 3 more
- TBK1: ExTRI2; PMID 34145038
- MMP10: ExTRI2; PMID 21098706
- ZFP36L1: HTRI, TFactS, DoRothEA_A (0 up, 2 down); PMID 12747840
- CSF1R (colony stimulating factor 1 receptor): ExTRI2 (2 up, 3 down); PMID 15304350, 18281035, 1833648, 15027206, 8649388, 11160199
- DKK3 (dickkopf Wnt signaling pathway inhibitor 3): ExTRI2 (0 up, 4 down); PMID 34593610, 29245974
- MAP3K1: TFactS; PMID 11085504
- MICA: ExTRI2 (2 up, 4 down); PMID 30127876, 35158730, 1358827, 29029468, 27903272
- HLA-G: ExTRI2, TRRUST, SIGNOR (1 up, 4 down); PMID 8206526, 3402430
- HRAS (HRas proto-oncogene, GTPase): ExTRI2 (1 up, 1 down); PMID 37399401, 14680817, 10488423
- YY1: ExTRI2 (0 up, 2 down); PMID 8266081, 37163306
- BIN1: ExTRI2, NTNU Curated (1 up, 8 down); PMID 21447800, 18348166, 21447796, 34948122, 22778941, 19629135, 15522178, 10616529
- XRCC5: GEREDB; PMID 12746474
- CALCA (calcitonin related polypeptide alpha): ExTRI2, GEREDB; PMID 7956923, 15199411
- CPD: TFactS; PMID 11085504
- MICB: ExTRI2 (0 up, 2 down); PMID 35158730, 29029468
- MITF: ExTRI2 (0 up, 4 down); PMID 22555175, 26387540, 30710146, 36933392
- GATA1: ExTRI2, TRRUST (0 up, 5 down); PMID 18838534, 24371805, 21098095
- MIR524: ExTRI2; PMID 28778566
- RGS3: ExTRI2; PMID 15383626
- NKX2-5: ExTRI2; PMID 20221419
- NCOA4 (nuclear receptor coactivator 4): ExTRI2 (0 up, 2 down); PMID 36552889
- DNAJA4: ExTRI2; PMID 20697356
- PLAU: ExTRI2, GEREDB (1 up, 4 down); PMID 17382917, 20123981, 27104757
- MIR3648-1: ExTRI2; PMID 36153370
- ULBP1: ExTRI2; PMID 31432134
- IFNGR1: ExTRI2; PMID 24953652
- BGLT3: ExTRI2 (0 up, 2 down); PMID 33543443, 24837367
- TAT: ExTRI2; PMID 17670825
- NR1D1: ExTRI2, HTRI, DoRothEA_A; PMID 12695333, 36150502
- MYCBP2 (MYC binding protein 2): ExTRI2, SIGNOR (0 up, 3 down); PMID 32814769, 30318507
- IRF5 (interferon regulatory factor 5): ExTRI2; PMID 32200350
- COL11A2: ExTRI2; PMID 25443862
- TP53INP1: ExTRI2, NTNU Curated (0 up, 4 down); PMID 21219856
- TECR: ExTRI2; PMID 1645569
- CAST: ExTRI2, GEREDB (0 up, 3 down); PMID 18544539, 22829235
- BIRC3: ExTRI2 (1 up, 1 down); PMID 17613437
- ARNT: ExTRI2; PMID 24618291
- GFAP: ExTRI2, NTNU Curated (1 up, 2 down); PMID 21304179, 1383180
- CD69: ExTRI2; PMID 8617934
- PPP1R15A: ExTRI2 (1 up, 1 down); PMID 36060812, 9811446
- KLF15: ExTRI2; PMID 36949106
- THBS1: ExTRI2, TFactS, NTNU Curated, DoRothEA_A (5 up, 27 down); PMID 14519204, 20876797, 33664245, 8940053, 10871348, 19324018, 20940405, 12676581 and 12 more
- KRT16: ExTRI2 (1 up, 1 down); PMID 16214953, 28337222
- MS4A1: ExTRI2; PMID 15958595
- PRKD1: ExTRI2 (0 up, 6 down); PMID 35440696, 29108267
- PTPA (protein phosphatase 2 phosphatase activator): ExTRI2, HTRI, TFactS, DoRothEA_A (0 up, 2 down); PMID 12747840, 27751849
- TINCR: ExTRI2; PMID 27009809
- PLAUR: ExTRI2, GEREDB (0 up, 4 down); PMID 20123981
- CKS1B: ExTRI2 (2 up, 1 down); PMID 29074502, 17464290
- MIR29A: ExTRI2 (0 up, 5 down); PMID 31662451, 20564213, 29978477, 29318382, 26434591
- CSDE1: HTRI, TFactS, DoRothEA_A (0 up, 2 down); PMID 12747840
- BAG2: ExTRI2, TRRUST, NTNU Curated; PMID 22146591
- ABCA1: ExTRI2 (1 up, 2 down); PMID 35327383
- RPP14: ExTRI2 (1 up, 1 down); PMID 23158280, 30655867, 27988300
- ZXDB: TFactS; PMID 11085504
- NDRG2: ExTRI2, NTNU Curated (0 up, 17 down); PMID 17050536, 18455888, 21193923, 28246586, 18604454, 24492480
- EED: ExTRI2; PMID 22184065, 37808867
- KRAS: ExTRI2, TRRUST (2 up, 4 down); PMID 21252116, 20457603, 31562613, 10374336, 28330874, 32377743, 8330327, 33036527
- RGS2: ExTRI2, HTRI, TFactS, DoRothEA_A; PMID 12695333, 15383626
- MIR571: ExTRI2; PMID 31431461
- MIR1295A: ExTRI2 (0 up, 3 down); PMID 27001970
- PINK1: ExTRI2 (1 up, 2 down); PMID 36480196, 36747349, 26198598, 28148912
- PPP2R2B (protein phosphatase 2 regulatory subunit Bbeta): TFactS; PMID 11085504
- LAMP1: TFactS, DoRothEA_A (0 up, 2 down); PMID 11085504
- ARAF: ExTRI2 (2 up, 1 down); PMID 21512137
- KDR: ExTRI2; PMID 20221419
- GDE1: ExTRI2 (2 up, 9 down); PMID 31289611, 26383521, 26393798, 22583478, 27157613, 29044221, 35453680, 30968427
- GADD45A: ExTRI2, HTRI, TFactS, NTNU Curated, DoRothEA_A (0 up, 31 down); PMID 15021909, 14519204, 10913183, 9190899, 9811446, 15856024, 3919617, 21835778 and 5 more
- MIR200A: ExTRI2; PMID 31263239
- EPCAM: ExTRI2 (1 up, 1 down); PMID 36433941, 22505317
- MIR145: ExTRI2; PMID 23919393
- NIPSNAP1: ExTRI2; PMID 37340421
- ADIPOR1 (adiponectin receptor 1): ExTRI2 (0 up, 3 down); PMID 23349663
- MDK (midkine): ExTRI2 (1 up, 2 down); PMID 24039874, 28653607
- DDB2: ExTRI2; PMID 15856024
- DUBR: ExTRI2; PMID 33758355
- CDKN1A: ExTRI2, HTRI, TRRUST, TFactS, SIGNOR, NTNU Curated, DoRothEA_A (32 up, 209 down); PMID 15474507, 16738884, 12553001, 19150257, 21042278, 22371483, 23804320, 15757889 and 128 more
- MBD2: ExTRI2; PMID 15526354
- IRF7: ExTRI2 (0 up, 3 down); PMID 27630164, 32200350
- TCF19: ExTRI2; PMID 1645569
- ALDH9A1: HTRI, TFactS, DoRothEA_A (0 up, 2 down); PMID 12747840
- CRY2 (cryptochrome circadian regulator 2): ExTRI2 (0 up, 2 down); PMID 28749470
- ETV3: ExTRI2; PMID 12933588
- UVSSA: ExTRI2; PMID 33404608
- CNTF: ExTRI2; PMID 23726881
- HOXA5: ExTRI2; PMID 23528537
- BRCA2: ExTRI2, HTRI, DoRothEA_A; PMID 12695333, 20940401, 30736840, 22158906
- ACP5: ExTRI2, HTRI, TFactS, DoRothEA_A (1 up, 1 down); PMID 12695333, 12211441, 34933640
- MIR31 (microRNA 31): ExTRI2; PMID 29380422
- MYOCD: ExTRI2; PMID 20221419
- FBXW7: ExTRI2 (4 up, 5 down); PMID 7715689, 27751849, 16204036, 19739118, 36504898, 31195063, 33494392, 31740732 and 4 more
- HAVCR2: ExTRI2; PMID 24855276
- PUF60 (poly(U) binding splicing factor 60): ExTRI2; PMID 23594796, 20420426
- LINC00173: ExTRI2; PMID 36627670
- MST1: ExTRI2, HTRI, TRRUST, TFactS, DoRothEA_A (0 up, 7 down); PMID 12695333, 24499724
- BRD2: TFactS; PMID 11085504
- GSK3B: ExTRI2, HTRI, DoRothEA_A; PMID 12695333, 20144848, 26164082
- PTEN: ExTRI2, HTRI, GEREDB, NTNU Curated, DoRothEA_A (6 up, 6 down); PMID 12695333, 19578399, 23135913, 34623601, 32292506, 17998413, 20516112, 24940389 and 9 more
- SIN3B: ExTRI2; PMID 25117713
- ZBTB4: ExTRI2 (0 up, 2 down); PMID 28673967, 26162688
- PROX1: ExTRI2; PMID 26807311, 24503550
- KRT1: ExTRI2 (0 up, 2 down); PMID 10490820, 25605727
- SLC1A4: ExTRI2, TFactS; PMID 22906261, 28507054
- MYH14: ExTRI2; PMID 7970710
- GFPT1: ExTRI2 (1 up, 2 down); PMID 36632215, 30771196, 31414301
- G0S2: ExTRI2; PMID 36536477
- MT1F: GEREDB; PMID 3678827
- FBXL3: ExTRI2 (0 up, 2 down); PMID 28749470
- CFLAR: ExTRI2, TRRUST, GEREDB, NTNU Curated, DoRothEA_A (2 up, 19 down); PMID 20348907, 11896589, 15367674, 26122536, 24589226, 22266862, 28281970, 27620505 and 5 more
- ALOX5: ExTRI2; PMID 27335109
- IL15: ExTRI2; PMID 37217248
- MIR184 (microRNA 184): ExTRI2; PMID 27431728

Targets with no sign in the literature, given a positive sign by the database's default rules (759):
- H2AC21: TFactS
- MBD4: TFactS
- CD1B: ExTRI2; PMID 20618946
- RAB1B: ExTRI2; PMID 14680817
- PKD2: ExTRI2; PMID 20682256, 19850920
- MIR199A2: ExTRI2; PMID 37851210
- PIGF: HTRI, DoRothEA_A; PMID 12747840
- TAF8: HTRI; PMID 12695333
- CKS1BP7: ExTRI2; PMID 31900399
- MSI2: ExTRI2; PMID 37117191
- NFKBIL1: HTRI, DoRothEA_A; PMID 12747840
- PPP1R7: HTRI, DoRothEA_A; PMID 12695333
- TUBG1: TFactS
- RPS21: TFactS
- ACOX1: HTRI, TFactS, DoRothEA_A; PMID 12695333
- KIF5B: ExTRI2; PMID 31061095
- GOLPH3: HTRI, DoRothEA_A; PMID 12747840
- TAF1D (TATA-box binding protein associated factor, RNA polymerase I subunit D): ExTRI2; PMID 37497412
- COX5B: ExTRI2; PMID 29080556
- ITGB7: ExTRI2; PMID 33544938
- VHL: HTRI, TFactS, DoRothEA_A; PMID 12695333
- SNX1: HTRI; PMID 12695333
- DIABLO: ExTRI2; PMID 16083549
- SLC31A1: ExTRI2, TFactS; PMID 23879689
- KAT5: ExTRI2; PMID 18458078
- RAG1: ExTRI2; PMID 20618946
- PSEN2: ExTRI2, HTRI, DoRothEA_A; PMID 18414489, 12695333, 29383100
- IDH1 (isocitrate dehydrogenase (NADP(+)) 1): ExTRI2; PMID 35282044
- IGF2R: ExTRI2; PMID 24167291, 10485478, 12857727
- MKNK2: ExTRI2; PMID 22545246
- CD80: ExTRI2; PMID 21722518
- RYR3: ExTRI2; PMID 10767434
- ARFGAP2 (ARF GTPase activating protein 2): HTRI, TFactS, DoRothEA_A; PMID 12747840
- PARP3: TFactS
- SMC1A (structural maintenance of chromosomes 1A): TFactS
- ARF4: HTRI, TFactS, DoRothEA_A; PMID 12695333
- SLC27A1: ExTRI2; PMID 12937175
- ACO2: ExTRI2, HTRI, TFactS, DoRothEA_A; PMID 12695333, 27825133
- ZNF281: ExTRI2; PMID 31570506
- RAB6A: ExTRI2; PMID 14680817
- ETFA: TFactS
- PCBD2: HTRI, DoRothEA_A; PMID 12747840
- RPS6: HTRI, TFactS, DoRothEA_A; PMID 12695333
- PURB: ExTRI2; PMID 20576523
- AXIN2 (axin 2): TRRUST; PMID 24299953
- ETS1: ExTRI2; PMID 35103750
- EIF2S1: TFactS
- ARFIP2: TFactS
- PSMD14: ExTRI2, TFactS; PMID 34383385
- NTN3 (netrin 3): HTRI, DoRothEA_A; PMID 12695333
- KDM3A: ExTRI2; PMID 27689328
- TLR7: ExTRI2; PMID 34211474
- CSTB: HTRI, TFactS, DoRothEA_A; PMID 12695333
- SEC23B: HTRI, TFactS, DoRothEA_A; PMID 12747840
- S1PR1: HTRI; PMID 12695333
- BCOR (BCL6 corepressor): ExTRI2; PMID 28262675
- PFDN6 (prefoldin subunit 6): HTRI, DoRothEA_A; PMID 12747840
- MYEOV: ExTRI2; PMID 35203419
- CD63: HTRI, DoRothEA_A; PMID 12695333
- PMEL: ExTRI2; PMID 16964280
- FKBP2: TFactS
- PRKCSH: TFactS
- CLINT1: HTRI, DoRothEA_A; PMID 12747840
- CBR1: ExTRI2; PMID 34880125
- MYBL1: GEREDB; PMID 9322889
- PEBP4: ExTRI2; PMID 27033522
- PPP2CA (protein phosphatase 2 catalytic subunit alpha): TFactS
- CDCA7L: ExTRI2; PMID 24141559, 31173217, 30389317, 15994933, 25480495, 27882933, 30042175
- CCL14: HTRI; PMID 12695333
- AP4M1: TFactS
- FOXO4: GEREDB; PMID 18469521
- ARL1 (ARF like GTPase 1): TFactS
- MYH9: ExTRI2; PMID 31754475
- KLK11: ExTRI2; PMID 18515984
- NRF1 (nuclear respiratory factor 1): ExTRI2; PMID 18335064
- FGF11: ExTRI2; PMID 32973789
- NTRK1: ExTRI2; PMID 14552878
- ALDOB: ExTRI2; PMID 34692483
- ELOVL6: ExTRI2; PMID 32593299
- TSFM: HTRI; PMID 12747840
- MIR181A2: ExTRI2; PMID 35690961
- AMFR: ExTRI2; PMID 22728137
- VWA2: ExTRI2; PMID 30038405
- THRSP: ExTRI2; PMID 7665621
- GLYATL1: ExTRI2; PMID 3692306
- FXN: HTRI, TFactS, DoRothEA_A; PMID 12695333
- RPS15: HTRI, TFactS, DoRothEA_A; PMID 12695333
- UROD: HTRI, TFactS, DoRothEA_A; PMID 12695333
- NR3C1: ExTRI2; PMID 3027709
- GABARAP: TFactS
- SNAPC3: TFactS
- DEFB103B: ExTRI2; PMID 30275324
- RPS4X: ExTRI2; PMID 21304002
- CRIPT: HTRI, TFactS, DoRothEA_A; PMID 12747840
- RHOT1: ExTRI2; PMID 31061095
- MRPL13: TFactS
- ENO3: ExTRI2; PMID 9150432
- DBP: TFactS
- LMX1B: HTRI, TFactS, DoRothEA_A; PMID 12747840
- SART3: ExTRI2, TRRUST; PMID 21447833, 23088399
- CNPY2: TFactS
- NEFM: HTRI, TFactS, DoRothEA_A; PMID 12695333
- PSMD3: TFactS
- RPL13A: HTRI; PMID 12695333
- ASB16: HTRI; PMID 12747840
- EGR3 (early growth response 3): HTRI, DoRothEA_A; PMID 12695333
- POLDIP2: TFactS
- NUFIP2: ExTRI2; PMID 36968189
- CST5: HTRI, TFactS, DoRothEA_A; PMID 12695333
- CCHCR1: ExTRI2, TFactS; PMID 2536918
- UBA52: HTRI, DoRothEA_A; PMID 12695333
- DIAPH3: ExTRI2; PMID 25080971
- TXNDC5: ExTRI2, TFactS; PMID 24518206, 31221783
- ROR2: ExTRI2; PMID 31441359
- CTSF: HTRI, DoRothEA_A; PMID 12695333
- JARID2 (jumonji and AT-rich interaction domain containing 2): TFactS
- RAB11A: ExTRI2, TFactS; PMID 14680817
- RAD51C: ExTRI2; PMID 20940401
- STX7: ExTRI2; PMID 9501016
- POLD2: HTRI, TFactS, DoRothEA_A; PMID 12695333
- AGMAT: ExTRI2; PMID 27433286
- PPP2R1B: TFactS
- COCH: ExTRI2; PMID 12928864
- RELN: ExTRI2; PMID 31472042
- PTP4A1: TFactS
- PPIA: TFactS
- DAP3: TFactS
- EIF4EBP2: HTRI, DoRothEA_A; PMID 12747840
- GALT: ExTRI2, HTRI, TFactS, DoRothEA_A; PMID 12695333, 9437000
- SMAD3 (SMAD family member 3): TFactS
